MNXR176676: RXN-13357.c

Reaction: (3R)-all-trans-3-hydroxyretinal (MNXM163625) + a retinoid-binding protein (MNXM97200) = a (3R)-all-trans-3-hydroxyretinal-[retinoid-binding protein] (MNXM97417) + H2O (WATER)
Not balanced or not checked.

The same reaction in each source database:
- ModelSEED rxn23615 (RXN-13357.c): (3R)-all-trans-3-hydroxyretinal + Retinoid-binding-proteins = H2O + 3R-All-trans-3-hydroxyretinal-RBPs
